Regulator: D-glucitol
Type: small molecule
Organism: Homo sapiens
Identifier: CHEBI:17924

Targets:
- D-glucitol (small molecule) down-regulates the activity of FUS by relocalization (indirect). PMID 33172210
- D-glucitol (small molecule) down-regulates the activity of HNRNPA1 by relocalization (indirect). PMID 33172210
- D-glucitol (small molecule) down-regulates the activity of TARDBP by relocalization (indirect). PMID 33172210